Compound: Taurine
KEGG compound C00245
Also called: 2-Aminoethanesulfonic acid; Aminoethylsulfonic acid

Properties:
- Formula: C2H7NO3S
- Exact mass: 125.0147
- Mol weight: 125.15

Reactions:
- L-Cysteate <=> Taurine + CO2 (R01682, EC 4.1.1.122, 4.1.1.15)
- Tauropine + NAD+ + H2O <=> Taurine + Pyruvate + NADH + H+ (R01683, EC 1.5.1.23)
- Taurine + 2-Oxoglutarate <=> Sulfoacetaldehyde + L-Glutamate (R01684, EC 2.6.1.55)
- Taurine + H2O + 2 Ferricytochrome c <=> Sulfoacetaldehyde + Ammonia + 2 Ferrocytochrome c + 2 H+ (R01685, EC 1.4.2.-)
- Taurine + L-Arginine <=> Taurocyamine + L-Ornithine (R01686, EC 2.1.4.1)
- (5-L-Glutamyl)-peptide + Taurine <=> Peptide + 5-L-Glutamyl-taurine (R01687, EC 2.3.2.2)
- Taurocholate + H2O <=> Cholic acid + Taurine (R02797, EC 3.5.1.24)
- Choloyl-CoA + Taurine <=> CoA + Taurocholate (R03720, EC 2.3.1.65)
- Taurochenodeoxycholate + H2O <=> Chenodeoxycholate + Taurine (R03977, EC 3.5.1.24, 3.5.1.74)
- Taurodeoxycholate + H2O <=> Deoxycholic acid + Taurine (R04487, EC 3.5.1.24)
- Taurine + 2-Oxoglutarate + Oxygen <=> Sulfite + Aminoacetaldehyde + Succinate + CO2 (R05320, EC 1.14.11.17)
- Taurine + Pyruvate <=> Sulfoacetaldehyde + L-Alanine (R05652, EC 2.6.1.77)
- Taurine + H2O + Acceptor <=> Sulfoacetaldehyde + Ammonia + Reduced acceptor (R07167, EC 1.4.99.2)
- Chenodeoxycholoyl-CoA + Taurine <=> Taurochenodeoxycholate + CoA (R08745, EC 2.3.1.65)
- Hypotaurine + NADPH + H+ + Oxygen <=> Taurine + NADP+ + H2O (R12959, EC 1.8.1.-)

Pathways:
- Primary bile acid biosynthesis (map00120)
- Taurine and hypotaurine metabolism (map00430)
- Sulfur metabolism (map00920)
- Metabolic pathways (map01100)
- ABC transporters (map02010)
- Neuroactive ligand-receptor interaction (map04080)

Comment:
- Same as: D00047

Cross-references:
- CAS: 107-35-7
- PubChem: 3544
- ChEBI: 15891
- KNApSAcK: C00048188
- PDB-CCD: TAU[PDBj]
- J-GLOBAL: J5.056C
